Reaction: PMF (MNXM01) [side 1] + L-histidine (MNXM1107769) [side 1] + L-lysine (MNXM1364268) [side 2] = PMF (MNXM01) [side 2] + L-histidine (MNXM1107769) [side 2] + L-lysine (MNXM1364268) [side 1]
Mass and charge balanced. Transport between compartments.
Compounds:
- PMF (MNXM01; mnx:PMF), H, charge 1, SMILES [H+]
- L-histidine (MNXM1107769; chebi:57595), C6H9N3O2, charge 0, SMILES [NH3+][C@@H](CC1=CNC=N1)C(=O)[O-]
- L-lysine (MNXM1364268; chebi:32551), C6H15N2O2, charge 1, SMILES [NH3+]CCCC[C@H]([NH3+])C(=O)[O-]

The same reaction in each source database:
- BiGG: L-Lysine [cytosol] + H+ [mitochondrion] + L-Histidine [mitochondrion] = H+ [cytosol] + L-Histidine [cytosol] + L-Lysine [mitochondrion]
- VMH: h [cytosol] + L-lysine [mitochondrion] + L-histidine [cytosol] => h [mitochondrion] + L-lysine [cytosol] + L-histidine [mitochondrion]

Names: Mitochondrial Carrier (MC)
EC numbers: 2.A.29.19.1
Source identifiers: BiGG r2397, VMH r2397
MetaNetX MNXR106277
